Reaction: malonyl-CoA + Cyanidin 3-O-glucoside = Cyanidin-3-(6'-malonylglucoside) + CoA
Mass and charge balanced.
Compounds:
- malonyl-CoA (MNXM1106093; chebi:57384), C24H33N7O19P3S, charge -5, SMILES CC(C)(COP(=O)([O-])OP(=O)([O-])OC[C@H]1O[C@@H](N2C=NC3=C2N=CN=C3N)[C@H](O)[C@@H]1OP(=O)([O-])[O-])[C@@H](O)C(=O)NCCC(=O)NCCSC(=O)CC(=O)[O-]
- Cyanidin 3-O-glucoside (MNXM1371016; seedM:cpd05511), C21H20O11, charge 0, SMILES O=C1C=C(O)C=C2OC(C3=CC=C(O)C(O)=C3)=C(O[C@@H]3O[C@H](CO)[C@@H](O)[C@H](O)[C@H]3O)C=C12
- Cyanidin-3-(6'-malonylglucoside) (MNXM1368833; seedM:cpd09274), C24H21O14, charge -1, SMILES O=C([O-])CC(=O)OC[C@H]1O[C@@H](OC2=C(C3=CC=C(O)C(O)=C3)OC3=CC(O)=CC(=O)C3=C2)[C@H](O)[C@@H](O)[C@@H]1O
- CoA (MNXM727276; chebi:57287), C21H32N7O16P3S, charge -4, SMILES CC(C)(COP(=O)([O-])OP(=O)([O-])OC[C@H]1O[C@@H](N2C=NC3=C2N=CN=C3N)[C@H](O)[C@@H]1OP(=O)([O-])[O-])[C@@H](O)C(=O)NCCC(=O)NCCS

The same reaction in each source database:
- ModelSEED: Malonyl-CoA + Cyanidin 3-O-glucoside = CoA + Cyanidin-3-(6'-malonylglucoside)

Names: malonyl-CoA:anthocyanidin-3-O-beta-D-glucoside 6''-O-malonyltransferase; 6''-O-malonyltransferase; R06817; cyanidin 3-O-beta-glucoside-6"-O-malonyltransferase; malonyl-CoA:anthocyanidin-3-O-beta-D-glucoside; anthocyanin 6''-O-malonyltransferase
EC numbers: 2.3.1.171 (anthocyanin 6''-O-malonyltransferase)
Source identifiers: ModelSEED rxn04632
MetaNetX MNXR197382
